Relations of Homo sapiens PANK1 in Recon X, through Pathway Commons
Pathway Commons derived these pairs by rule from the database's reactions. Any PMIDs belong to those reactions, and may not test the pair.

PANK1 catalyses a step that follows the step catalysed by ACAA2 [PMID 1121274, 1679347, 3194209, 6378901, 7649996, 7775433 and 13 more]; ACADM [PMID 1121274, 1679347, 2565344, 3035565, 3194209, 6378901 and 4 more]; ACADS [PMID 1121274, 1679347, 2565344, 3035565, 3194209, 6378901 and 3 more]; ACADVL [PMID 1121274, 1679347, 3194209, 6378901, 8241273, 20195903 and 1 more]; ACAT1 [PMID 676035, 1121274, 1679347, 3194209, 6378901, 8241273]; ACOT2 [PMID 1121274, 1679347, 3194209, 6378901, 8241273, 9153233 and 9 more]; ACOT7 [PMID 1121274, 1679347, 3194209, 6378901, 8241273, 9153233 and 9 more]; ACSL1 [PMID 1121274, 1679347, 3194209, 6378901, 8241273, 9784915 and 3 more]; ACSL3 [PMID 1121274, 1679347, 3194209, 6378901, 8241273, 9784915 and 3 more]; ACSL4 [PMID 1121274, 1679347, 3194209, 6378901, 8241273, 9784915 and 3 more]; ACSL5 [PMID 1121274, 1679347, 3194209, 6378901, 8241273, 9784915 and 3 more]; ACSS1 [PMID 1121274, 1679347, 3194209, 4326157, 6378901, 8241273 and 1 more]; ADH1A [PMID 1121274, 1679347, 3194209, 6378901, 8241273]; ADH1B [PMID 1121274, 1679347, 3194209, 6378901, 8241273]; ADH1C [PMID 1121274, 1679347, 3194209, 6378901, 8241273]; ADH4 [PMID 1121274, 1679347, 3194209, 6378901, 8241273]; ADH5 [PMID 1121274, 1679347, 3194209, 6378901, 8241273]; ADH6 [PMID 1121274, 1679347, 3194209, 6378901, 8241273]; ADH7 [PMID 1121274, 1679347, 3194209, 6378901, 8241273]; ALAS1 [PMID 1121274, 1679347, 2263504, 3194209, 6378901, 8241273]; ALAS2 [PMID 1121274, 1679347, 2263504, 3194209, 6378901, 8241273]; ALDH1B1 [PMID 1121274, 1679347, 3194209, 6378901, 8241273, 12654921]; ALDH2 [PMID 1121274, 1679347, 3194209, 6378901, 8241273, 12654921]; ALDH3A2 [PMID 1121274, 1679347, 3194209, 6378901, 8241273, 12654921]; ALDH6A1 [PMID 1121274, 1527093, 1679347, 3194209, 6378901, 6418146 and 2 more].
PANK1 catalyses a step that follows the step catalysed by ALDH7A1 [PMID 1121274, 1679347, 3194209, 6378901, 8241273, 12654921]; ALDH9A1 [PMID 1121274, 1679347, 3194209, 6378901, 8241273, 12654921]; BCKDHB [PMID 1121274, 1679347, 2699399, 3194209, 6378901, 8241273 and 1 more]; CPT2 [PMID 1121274, 1679347, 3194209, 6378901, 8241273]; CRAT [PMID 1121274, 1679347, 3194209, 3759988, 6378901, 8241273 and 1 more]; CS [PMID 1121274, 1679347, 3194209, 6378901, 8241273, 9933076 and 1 more]; DLD [PMID 1121274, 1679347, 3194209, 6378901, 8241273, 12372595 and 1 more]; ECHS1 [PMID 1121274, 1679347, 3194209, 6378901, 8188708, 8241273 and 3 more]; ENPP1 [PMID 1121274, 1550553, 1651711, 1679347, 3194209, 6378901 and 7 more]; ENTPD1 [PMID 1121274, 1679347, 3194209, 6378901, 7592562, 8241273 and 4 more]; ENTPD3 [PMID 1121274, 1679347, 3194209, 6378901, 7592562, 8241273 and 4 more]; ENTPD8 [PMID 1121274, 1679347, 3194209, 6378901, 7592562, 8241273 and 4 more]; GCAT [PMID 1121274, 1679347, 2263504, 3194209, 6378901, 8241273 and 1 more]; GLYAT [PMID 657530, 1121274, 1679347, 3194209, 3707752, 6378901 and 4 more]; HADH [PMID 1121274, 1679347, 3194209, 6378901, 8241273, 20195903 and 1 more]; HADHB [PMID 1121274, 1679347, 3194209, 6378901, 7649996, 7775433 and 13 more]; HMGCL [PMID 1121274, 1679347, 3194209, 6378901, 8241273, 11129331]; HMGCS2 [PMID 1121274, 1679347, 3194209, 6378901, 7893153, 8241273]; MCAT [PMID 1121274, 1679347, 3194209, 6378901, 8241273, 12882974]; MCCC1 [PMID 1121274, 1679347, 3194209, 6378901, 7059658, 8241273]; MCCC2 [PMID 1121274, 1679347, 3194209, 6378901, 7059658, 8241273]; MLYCD [PMID 1121274, 1679347, 3194209, 6378901, 8241273, 12123667 and 1 more]; NAGS [PMID 1121274, 1679347, 3194209, 6378901, 7126172, 8241273 and 3 more]; PANK2 [PMID 1591235, 5723340, 5914340, 6338006]; PANK3 [PMID 1591235, 5723340, 5914340, 6338006].
PANK1 catalyses a step that follows the step catalysed by PANK4 [PMID 1591235, 5723340, 5914340, 6338006]; PDHA1 [PMID 1121274, 1679347, 3194209, 6378901, 8241273, 12372595 and 1 more]; PDHA2 [PMID 1121274, 1679347, 3194209, 6378901, 8241273, 12372595 and 1 more]; PDHB [PMID 1121274, 1679347, 3194209, 6378901, 8241273, 12372595 and 1 more]; PDHX [PMID 1121274, 1679347, 3194209, 6378901, 8241273, 12372595 and 1 more]; PTS [PMID 1121274, 1550553, 1651711, 1679347, 3194209, 6378901 and 7 more]; SCD [PMID 1121274, 1679347, 3194209, 6378901, 8076640, 8241273 and 1 more]; SCD5 [PMID 1121274, 1679347, 3194209, 6378901, 8076640, 8241273 and 1 more]; SCP2 [PMID 1121274, 1679347, 3194209, 6378901, 8241273, 10706581]; SDS [PMID 34392, 1121274, 1679347, 3194209, 6151837, 6378901 and 5 more]; SLC25A16 [PMID 1121274, 1679347, 3194209, 6378901, 8241273, 14598172]; SPR [PMID 1121274, 1679347, 1735445, 1988962, 2355017, 3194209 and 4 more]; SUCLA2 [PMID 1121274, 1679347, 3194209, 6378901, 8241273, 9765291 and 1 more]; SUCLG1 [PMID 1121274, 1679347, 3194209, 6378901, 8241273, 9765291 and 1 more]; SUCLG2 [PMID 1121274, 1679347, 3194209, 6378901, 8241273, 9765291 and 1 more]; TUBA8 [PMID 1121274, 1679347, 3194209, 6378901, 8188708, 8241273 and 1 more]; VNN1 [PMID 10567687, 11491533, 17631502]; VNN2 [PMID 10567687, 11491533, 17631502]; VNN3P [PMID 10567687, 11491533, 17631502].
PANK1 catalyses a step that precedes the step catalysed by ACAA2 [PMID 1121274, 1679347, 3194209, 6378901, 7649996, 7775433 and 13 more]; ACACB [PMID 1121274, 1679347, 3194209, 6378901, 8241273, 10677481]; ACADM [PMID 1121274, 1679347, 1730577, 1912723, 2565344, 3035565 and 7 more]; ACADS [PMID 1121274, 1679347, 2565344, 3035565, 3194209, 6378901 and 3 more]; ACADVL [PMID 1121274, 1679347, 3194209, 6378901, 8241273, 20195903 and 1 more]; ACAT1 [PMID 676035, 1121274, 1679347, 3194209, 6378901, 8241273]; ACOT2 [PMID 1121274, 1679347, 3194209, 6378901, 8241273, 9153233 and 9 more]; ACOT7 [PMID 1121274, 1679347, 3194209, 6378901, 8241273, 9153233 and 9 more]; ACSL1 [PMID 1121274, 1679347, 3194209, 6378901, 8241273, 9784915 and 3 more]; ACSL3 [PMID 1121274, 1679347, 3194209, 6378901, 8241273, 9784915 and 3 more]; ACSL4 [PMID 1121274, 1679347, 3194209, 6378901, 8241273, 9784915 and 3 more]; ACSL5 [PMID 1121274, 1679347, 3194209, 6378901, 8241273, 9784915 and 3 more]; ACSM1 [PMID 1121274, 1679347, 3194209, 3297476, 6378901, 8241273 and 1 more]; ACSS1 [PMID 1121274, 1679347, 3194209, 4326157, 6378901, 8241273 and 1 more]; ADH1A [PMID 1121274, 1679347, 3194209, 6378901, 8241273]; ADH1B [PMID 1121274, 1679347, 3194209, 6378901, 8241273]; ADH1C [PMID 1121274, 1679347, 3194209, 6378901, 8241273]; ADH4 [PMID 1121274, 1679347, 3194209, 6378901, 8241273]; ADH5 [PMID 1121274, 1679347, 3194209, 6378901, 8241273]; ADH6 [PMID 1121274, 1679347, 3194209, 6378901, 8241273]; ADH7 [PMID 1121274, 1679347, 3194209, 6378901, 8241273]; ALDH1B1 [PMID 1121274, 1679347, 3194209, 6378901, 8241273, 12654921]; ALDH2 [PMID 1121274, 1679347, 3194209, 6378901, 8241273, 12654921]; ALDH3A1 [PMID 1591235, 5723340, 5914340]; ALDH3A2 [PMID 1121274, 1679347, 3194209, 6378901, 8241273, 12654921].
PANK1 catalyses a step that precedes the step catalysed by ALDH6A1 [PMID 1121274, 1527093, 1679347, 3194209, 6378901, 6418146 and 2 more]; ALDH7A1 [PMID 1121274, 1679347, 3194209, 6378901, 8241273, 12654921]; ALDH9A1 [PMID 1121274, 1591235, 1679347, 3194209, 5723340, 5914340 and 3 more]; BCKDHA [PMID 1121274, 1429740, 1679347, 2914958, 3194209, 6378901 and 1 more]; BCKDHB [PMID 1121274, 1429740, 1679347, 2699399, 2914958, 3194209 and 3 more]; CPT2 [PMID 1121274, 1528846, 1679347, 1988962, 3194209, 6378901 and 2 more]; CRAT [PMID 1121274, 1679347, 3194209, 3759988, 6378901, 8241273 and 1 more]; CS [PMID 1121274, 1679347, 3194209, 6378901, 8241273, 9933076 and 1 more]; DBT [PMID 1121274, 1429740, 1679347, 2914958, 3194209, 6378901 and 1 more]; DLD [PMID 1121274, 1429740, 1542694, 1679347, 2914958, 3194209 and 4 more]; DLST [PMID 1121274, 1542694, 1679347, 3194209, 6378901, 8241273]; ECHS1 [PMID 1121274, 1679347, 1730577, 1912723, 3194209, 6378901 and 4 more]; ENPP1 [PMID 1121274, 1550553, 1651711, 1679347, 3194209, 6378901 and 7 more]; ENTPD1 [PMID 1121274, 1679347, 3194209, 6378901, 7592562, 8241273]; ENTPD3 [PMID 1121274, 1679347, 3194209, 6378901, 7592562, 8241273]; ENTPD8 [PMID 1121274, 1679347, 3194209, 6378901, 7592562, 8241273]; GCAT [PMID 1121274, 1679347, 3194209, 6378901, 8241273, 10712613]; GLYAT [PMID 657530, 1121274, 1679347, 3194209, 3707752, 6378901 and 4 more]; GMPS [PMID 1121274, 1679347, 3194209, 4073493, 6378901, 8241273]; HADH [PMID 1121274, 1679347, 3194209, 6378901, 8241273, 20195903 and 1 more]; HADHB [PMID 1121274, 1679347, 3194209, 6378901, 7649996, 7775433 and 13 more]; HMGCS2 [PMID 1121274, 1679347, 3194209, 6378901, 7893153, 8241273]; MCAT [PMID 1121274, 1679347, 3194209, 6378901, 8241273, 12882974]; MCCC1 [PMID 1121274, 1679347, 3194209, 6378901, 7059658, 8241273]; MCCC2 [PMID 1121274, 1679347, 3194209, 6378901, 7059658, 8241273].
PANK1 catalyses a step that precedes the step catalysed by NAGS [PMID 1121274, 1679347, 3194209, 6378901, 7126172, 8241273 and 3 more]; OGDH [PMID 1121274, 1542694, 1679347, 3194209, 6378901, 8241273]; PANK2 [PMID 1591235, 5723340, 5914340, 6338006]; PANK3 [PMID 1591235, 5723340, 5914340, 6338006]; PANK4 [PMID 1591235, 5723340, 5914340, 6338006]; PDHA1 [PMID 1121274, 1679347, 3194209, 6378901, 8241273, 12372595 and 1 more]; PDHA2 [PMID 1121274, 1679347, 3194209, 6378901, 8241273, 12372595 and 1 more]; PDHB [PMID 1121274, 1679347, 3194209, 6378901, 8241273, 12372595 and 1 more]; PDHX [PMID 1121274, 1542694, 1679347, 3194209, 6378901, 8241273 and 2 more]; PPCS [PMID 11479594, 11923312, 12095677, 12554685, 12906824, 14523052 and 7 more]; PTS [PMID 1121274, 1550553, 1651711, 1679347, 3194209, 6378901 and 7 more]; RPL36A [PMID 11923312, 12906824, 15893380]; SCD [PMID 1121274, 1679347, 3194209, 6378901, 8076640, 8241273 and 1 more]; SCD5 [PMID 1121274, 1679347, 3194209, 6378901, 8076640, 8241273 and 1 more]; SCP2 [PMID 1121274, 1679347, 3194209, 6378901, 8241273, 10706581]; SDS [PMID 34392, 1121274, 1679347, 3194209, 6151837, 6378901 and 5 more]; SLC25A16 [PMID 1121274, 1679347, 3194209, 6378901, 8241273, 14598172]; SPR [PMID 1121274, 1679347, 1735445, 1988962, 2355017, 3194209 and 4 more]; SUCLA2 [PMID 1121274, 1679347, 3194209, 6378901, 8241273, 9765291 and 1 more]; SUCLG1 [PMID 1121274, 1679347, 3194209, 6378901, 8241273, 9765291 and 1 more]; SUCLG2 [PMID 1121274, 1679347, 3194209, 6378901, 8241273, 9765291 and 1 more].
PANK1 controls consumption of (S)-3-hydroxydecanoyl-CoA [PMID 1550553, 1651711, 7150615, 8188243, 8687463, 9553139 and 2 more]; 3-oxodecanoyl-CoA [PMID 1550553, 1651711, 7150615, 8188243, 8687463, 9553139 and 2 more]; 3-oxolauroyl-CoA [PMID 1121274, 1679347, 3194209, 6378901, 8241273]; 3alpha,7alpha,12alpha-trihydroxy-5beta-cholestan-26-al [PMID 1591235, 5723340, 5914340]; 3alpha,7alpha-dihydroxy-5beta-cholest-24-enoyl-CoA [PMID 1591235, 6338006]; acetyl-CoA(4-) [PMID 1121274, 1679347, 3194209, 6378901, 8241273]; coenzyme A(4-) [PMID 1121274, 1679347, 3194209, 6378901, 8241273]; decanoyl-CoA(4-) [PMID 1121274, 1679347, 3194209, 6378901, 8241273]; pantothenic acid.
PANK1 controls production of (R)-4'-phosphonatopantothenate(3-) [PMID 11479594, 12095677, 12554685, 14523052, 15105273, 15893380 and 5 more]; (S)-3-hydroxydecanoyl-CoA [PMID 1550553, 1651711, 7150615, 8188243, 8687463, 9553139 and 2 more]; 3-oxodecanoyl-CoA [PMID 1550553, 1651711, 7150615, 8188243, 8687463, 9553139 and 2 more]; 3-oxolauroyl-CoA [PMID 1121274, 1679347, 3194209, 6378901, 8241273]; 3alpha,7alpha,12alpha-trihydroxy-5beta-cholestan-26-al [PMID 1591235, 6338006]; 3alpha,7alpha,12alpha-trihydroxy-5beta-cholestan-26-oic acid [PMID 1591235, 5723340, 5914340]; acetyl-CoA(4-) [PMID 1121274, 1679347, 3194209, 6378901, 8241273]; coenzyme A(4-) [PMID 1121274, 1679347, 3194209, 6378901, 8241273]; decanoyl-CoA(4-) [PMID 1121274, 1679347, 3194209, 6378901, 8241273].